Ccd1-Mekk4 complex
Mus musculus, CORUM

The authors showed that Ccd1 did not disrupt the Axin-MEKK4 complex. They showed further that Ccd1 physically interacted with MEKK4 in their physiological concentrations and prevented MEKK4 from binding to Axin.

Functions: JNK cascade
Purification: anti tag coimmunoprecipitation
Reference: PMID 15262978

Subunits (2):
- Dixdc1 (DIX domain containing 1): Dixin
- Map3k4 (mitogen-activated protein kinase kinase kinase 4): Mitogen-activated protein kinase kinase kinase 4
